A compound

Properties
- Formula: C9H8O4
- Exact mass: 180.0423
- Mol weight: 180.16

Reactions
- this compound + H2O <=> Salicylate + Acetate (R02942, EC 3.1.1.55)

Pathways
- Bile secretion (map04976)

The compound described above: Aspirin
KEGG compound C01405
Also called: Acetylsalicylic acid; 2-Acetoxybenzenecarboxylic acid; Acetylsalicylate

Comment
- Same as: D00109

Cross-references
- CAS: 50-78-2
- PubChem: 4594
- ChEBI: 15365
- PDB-CCD: AIN[PDBj]
- NIKKAJI: J2.300K
